Pathway figure: Oxidative cyclization of prodigiosin by an alkylglycerol monooxygenase-like enzyme
Paper: Oxidative cyclization of prodigiosin by an alkylglycerol monooxygenase-like enzyme. Tristan de Rond, et al. Nat Chem Biol. 2017 Nov;13(11):1155-1157. PMC5677514, F1
Possible Homo sapiens genes, matched automatically to the figure's text: PIGF, PIGN, PIGC

Caption: (a) Hypothetical prodigiosin (1) biosynthetic pathway in P. rubra (by analogy to the pathway elucidated in Serratia) and the cyclization of 1 into cycloprodigiosin (2) investigated in this work. (b) Comparison of the pig gene cluster in Serratia, which produces only 1, and P. rubra, which produces both 1 and 2, shows that pigN is absent in the latter. The gene downstream of pigM in P. rubra shows no similarity to pigN. Also shown is an excerpt of P. rubra contig 4, which contains PRUB675 and PRUB680. Genes in pink have homology to Serratia pig genes and/or to Streptomyces red genes. (c) The Rieske monooxygenase-like RedG catalyzes the carbocyclization of undecylprodigiosin to form streptorubin B, motivating our search for the enzyme responsible for the analogous cyclization of 1 in P. rubra.
